Innate immunity regulation in C
Model systems to the rescue. Scott Alper. Commun Integr Biol. 2010 Sep-Oct;3(5):409-414. PMC2974067, F2

Innate immunity regulation in C. elegans. Three key signaling pathways regulate innate immunity in C. elegans. The p38 MAPK cascade functions in the intestine and epidermis to regulate antimicrobial gene expression, and includes TIR-1, a protein with a conserved TIR domain, the MAPKKK NSY-1, the MAPKK SEK-1 and the MAPK PMK-1 (A). How this pathway senses pathogens is still unclear, but the specificity of the nematode innate immune response suggests that several pathogen recognition receptors (PRRs) exist in the genome. The TGFβ family member DBL-1 is synthesized in neurons and controls expression of antimicrobial genes in the epidermis (B). DBL-1 signals via the TGFβ receptor (composed of DAF-4 and SMA-6) and a downstream SMAD (SMA-3). Neuronal expression of the insulin-like peptide INS-7 also regulates antimicrobial gene expression non-autonomously, acting on the DAF-2 receptor and downstream signaling components, including DAF-16 in the intestine (C).

Possible Caenorhabditis elegans genes, matched automatically to the figure's text: ins-7, dbl-1, tir-1, sma-6, daf-4, daf-2, nsy-1, sma-3, daf-16, sek-1, pmk-1
